A KEGG ortholog group

Functional classification
- KEGG Orthology (KO) > Brite Hierarchies > Protein families: signaling and cellular processes > Transporters
- Transporters > Other transporters > Pores ion channels

The ortholog described above: outer membrane protein assembly factor BamD
KEGG ortholog K05807
Symbol: bamD

Genes in model organisms
- Escherichia coli K-12 MG1655: bamD
- Pseudomonas aeruginosa PAO1: comL

Cross-references
- COG: COG4105
- TC: 1.B.33.1

References
- Hagan CL and Kahne D. The reconstituted Escherichia coli Bam complex catalyzes multiple rounds of beta-barrel assembly. Biochemistry 50:7444-6 (2011) doi:10.1021/bi2010784
